Organism: Buteo buteo (Eurasian buzzard)

Member: Cytochrome c oxidase subunit 1, gene MT-CO1, UniProt Q94WR7, EC 7.1.1.9
  4 Fe(II)-[cytochrome c] + O2 + 8 H(+)(in) => 4 Fe(III)-[cytochrome c] + 2 H2O + 4 H(+)(out) [RHEA:11436]
  Cofactors: heme, Cu cation
  Location: Mitochondrion inner membrane; Multi-pass membrane protein
  Function: Component of the cytochrome c oxidase, the last enzyme in the mitochondrial electron transport chain which drives oxidative phosphorylation. The respiratory chain contains 3 multisubunit complexes succinate dehydrogenase (complex II, CII), ubiquinol-cytochrome c oxidoreductase (cytochrome b-c1 complex, complex III, CIII) and cytochrome c oxidase (complex IV, CIV), that cooperate to transfer electrons derived from NADH and succinate to molecular oxygen, creating an electrochemical gradient over the inner membrane that drives transmembrane transport and the ATP synthase. Cytochrome c oxidase is the component of the respiratory chain that catalyzes the reduction of oxygen to water. Electrons originating from reduced cytochrome c in the intermembrane space (IMS) are transferred via the dinuclear copper A center (CU(A)) of subunit 2 and heme A of subunit 1 to the active site in subunit 1, a binuclear center (BNC) formed by heme A3 and copper B (CU(B)). The BNC reduces molecular oxygen to 2 water molecules using 4 electrons from cytochrome c in the IMS and 4 protons from the mitochondrial matrix.
  Evidence for the pathway: by similarity

Pathway: oxidative phosphorylation (energy metabolism) in Buteo buteo (Eurasian buzzard).
